5'-Acylphosphoadenosine (cpd12297) in ModelSEED biochemistry

formula C11H12N5O8PR, charge -1, mass 374.0; SMILES *C(=O)OP(=O)([O-])OC[C@H]1O[C@@H](n2cnc3c(N)ncnc32)[C@H](O)[C@@H]1O

Synonyms: a fatty acyl-AMP; a fatty-acyl adenylate ester; a long-chain fatty acyl-AMP; a medium-chain fatty acyl-AMP; an acyl-AMP; an adenylated fatty-acid; fatty acyl-adenosine-5-monophosphate(1-); fatty acyl-adenylate(1-)

KEGG C03361; MetaCyc Fatty-acyl-adenylate; ChEBI 136562, 141131, 141140

Formed in:
- ATP + Carboxylic acid <=> PPi + 5'-Acylphosphoadenosine (rxn51946)
- ATP + a carboxylate <=> PPi + 5'-Acylphosphoadenosine (rxn54178)
Consumed in:
- H2O + 5'-Acylphosphoadenosine <=> AMP + Carboxylic acid + H+ (rxn05855, EC 3.6.1.20)
- H2O + 5'-Acylphosphoadenosine <=> AMP + H+ + a carboxylate (rxn49098)
- 5'-Acylphosphoadenosine + holo-[mycocerosate synthase] <=> AMP + H+ + long-chain fatty acyl-[mycocerosate synthase] (rxn53303)
- CoA + 5'-Acylphosphoadenosine <=> AMP + H+ + an acyl-CoA (rxn54180)
- ACP + 5'-Acylphosphoadenosine <=> AMP + H+ + a long-chain fatty acyl-[ACP] (rxn55503)
- ACP + 5'-Acylphosphoadenosine <=> AMP + H+ + a medium-chain fatty acyl-[ACP] (rxn55504)
- 5'-Acylphosphoadenosine + holo-[(phenol)carboxyphthiodiolenone synthase] <=> AMP + H+ + a long-chain fatty acyl-[(phenol)carboxyphthiodiolenone synthase] (rxn55730)